MNXR192553: TRANS-RXNBWI-115562.ce

Reaction: DIACYLGLYCEROL (MNXM1108365) [side 1] = DIACYLGLYCEROL (MNXM1108365) [side 2]
Mass and charge balanced. Transport between compartments.
Compounds:
- DIACYLGLYCEROL (MNXM1108365; seedM:cpd26855), C5H6O5*2, charge 0, SMILES [*]C(=O)OCC(CO)OC([*])=O

The same reaction in each source database:
- ModelSEED rxn29884 (TRANS-RXNBWI-115562.ce): DIACYLGLYCEROL [outside] = DIACYLGLYCEROL [inside]
